MNXR133139: thrombin

Reaction: a fibrin (MNXM11580) + Fibrinopeptide B (MNXM11581) = Fibrinogen (MNXM5157)
Not balanced or not checked.
EC numbers: 3.4.21.5 (thrombin)

The same reaction in each source database:
- SABIO-RK 7030: Fibrinogen = Fibrin + Fibrinopeptide B
